Curated chemical-gene interactions, Comparative Toxicogenomics Database (part 7 of 8)
Organism: Homo sapiens

- [NOG protein co-treated with the compound co-treated with dorsomorphin co-treated with 4-(5-benzo(1,3)dioxol-5-yl-4-pyridin-2-yl-1H-imidazol-2-yl)benzamide] results in decreased expression of ZEB2 mRNA (PMID 27188386)
- [NOG protein co-treated with the compound co-treated with dorsomorphin co-treated with 4-(5-benzo(1,3)dioxol-5-yl-4-pyridin-2-yl-1H-imidazol-2-yl)benzamide] results in decreased expression of ZIC5 mRNA (PMID 27188386)
- [NOG protein co-treated with the compound co-treated with dorsomorphin co-treated with 4-(5-benzo(1,3)dioxol-5-yl-4-pyridin-2-yl-1H-imidazol-2-yl)benzamide] results in decreased expression of ZNF207 mRNA (PMID 27188386)
- [NOG protein co-treated with the compound co-treated with dorsomorphin co-treated with 4-(5-benzo(1,3)dioxol-5-yl-4-pyridin-2-yl-1H-imidazol-2-yl)benzamide] results in decreased expression of ZNF287 mRNA (PMID 27188386)
- [NOG protein co-treated with the compound co-treated with dorsomorphin co-treated with 4-(5-benzo(1,3)dioxol-5-yl-4-pyridin-2-yl-1H-imidazol-2-yl)benzamide] results in decreased expression of ZNF385B mRNA (PMID 27188386)
- [NOG protein co-treated with the compound co-treated with dorsomorphin co-treated with 4-(5-benzo(1,3)dioxol-5-yl-4-pyridin-2-yl-1H-imidazol-2-yl)benzamide] results in decreased expression of ZNF385D mRNA (PMID 27188386)
- [NOG protein co-treated with the compound co-treated with dorsomorphin co-treated with 4-(5-benzo(1,3)dioxol-5-yl-4-pyridin-2-yl-1H-imidazol-2-yl)benzamide] results in decreased expression of ZNF436-AS1 mRNA (PMID 27188386)
- [NOG protein co-treated with the compound co-treated with dorsomorphin co-treated with 4-(5-benzo(1,3)dioxol-5-yl-4-pyridin-2-yl-1H-imidazol-2-yl)benzamide] results in decreased expression of ZNF493 mRNA (PMID 27188386)
- [NOG protein co-treated with the compound co-treated with dorsomorphin co-treated with 4-(5-benzo(1,3)dioxol-5-yl-4-pyridin-2-yl-1H-imidazol-2-yl)benzamide] results in decreased expression of ZNF503-AS2 mRNA (PMID 27188386)
- [NOG protein co-treated with the compound co-treated with dorsomorphin co-treated with 4-(5-benzo(1,3)dioxol-5-yl-4-pyridin-2-yl-1H-imidazol-2-yl)benzamide] results in decreased expression of ZNF521 mRNA (PMID 27188386)
- [NOG protein co-treated with the compound co-treated with dorsomorphin co-treated with 4-(5-benzo(1,3)dioxol-5-yl-4-pyridin-2-yl-1H-imidazol-2-yl)benzamide] results in decreased expression of ZNF529 mRNA (PMID 27188386)
- [NOG protein co-treated with the compound co-treated with dorsomorphin co-treated with 4-(5-benzo(1,3)dioxol-5-yl-4-pyridin-2-yl-1H-imidazol-2-yl)benzamide] results in decreased expression of ZNF674-AS1 mRNA (PMID 27188386)
- [NOG protein co-treated with the compound co-treated with dorsomorphin co-treated with 4-(5-benzo(1,3)dioxol-5-yl-4-pyridin-2-yl-1H-imidazol-2-yl)benzamide] results in decreased expression of ZNF717 mRNA (PMID 27188386)
- [NOG protein co-treated with the compound co-treated with dorsomorphin co-treated with 4-(5-benzo(1,3)dioxol-5-yl-4-pyridin-2-yl-1H-imidazol-2-yl)benzamide] results in increased expression of NOL3 mRNA (PMID 27188386)
- [NOG protein co-treated with the compound co-treated with dorsomorphin co-treated with 4-(5-benzo(1,3)dioxol-5-yl-4-pyridin-2-yl-1H-imidazol-2-yl)benzamide] results in increased expression of NPNT mRNA (PMID 27188386)
- [NOG protein co-treated with the compound co-treated with dorsomorphin co-treated with 4-(5-benzo(1,3)dioxol-5-yl-4-pyridin-2-yl-1H-imidazol-2-yl)benzamide] results in increased expression of NPPB mRNA (PMID 27188386)
- [NOG protein co-treated with the compound co-treated with dorsomorphin co-treated with 4-(5-benzo(1,3)dioxol-5-yl-4-pyridin-2-yl-1H-imidazol-2-yl)benzamide] results in increased expression of NPY mRNA (PMID 27188386)
- [NOG protein co-treated with the compound co-treated with dorsomorphin co-treated with 4-(5-benzo(1,3)dioxol-5-yl-4-pyridin-2-yl-1H-imidazol-2-yl)benzamide] results in increased expression of NQO1 mRNA (PMID 27188386)
- [NOG protein co-treated with the compound co-treated with dorsomorphin co-treated with 4-(5-benzo(1,3)dioxol-5-yl-4-pyridin-2-yl-1H-imidazol-2-yl)benzamide] results in increased expression of NR3C1 mRNA (PMID 27188386)
- [NOG protein co-treated with the compound co-treated with dorsomorphin co-treated with 4-(5-benzo(1,3)dioxol-5-yl-4-pyridin-2-yl-1H-imidazol-2-yl)benzamide] results in increased expression of NRK mRNA (PMID 27188386)
- [NOG protein co-treated with the compound co-treated with dorsomorphin co-treated with 4-(5-benzo(1,3)dioxol-5-yl-4-pyridin-2-yl-1H-imidazol-2-yl)benzamide] results in increased expression of NRP1 mRNA (PMID 27188386)
- [NOG protein co-treated with the compound co-treated with dorsomorphin co-treated with 4-(5-benzo(1,3)dioxol-5-yl-4-pyridin-2-yl-1H-imidazol-2-yl)benzamide] results in increased expression of NT5E mRNA (PMID 27188386)
- [NOG protein co-treated with the compound co-treated with dorsomorphin co-treated with 4-(5-benzo(1,3)dioxol-5-yl-4-pyridin-2-yl-1H-imidazol-2-yl)benzamide] results in increased expression of NTS mRNA (PMID 27188386)
- [NOG protein co-treated with the compound co-treated with dorsomorphin co-treated with 4-(5-benzo(1,3)dioxol-5-yl-4-pyridin-2-yl-1H-imidazol-2-yl)benzamide] results in increased expression of NXPE3 mRNA (PMID 27188386)
- [NOG protein co-treated with the compound co-treated with dorsomorphin co-treated with 4-(5-benzo(1,3)dioxol-5-yl-4-pyridin-2-yl-1H-imidazol-2-yl)benzamide] results in increased expression of OLFML1 mRNA (PMID 27188386)
- [NOG protein co-treated with the compound co-treated with dorsomorphin co-treated with 4-(5-benzo(1,3)dioxol-5-yl-4-pyridin-2-yl-1H-imidazol-2-yl)benzamide] results in increased expression of ONECUT2 mRNA (PMID 27188386)
- [NOG protein co-treated with the compound co-treated with dorsomorphin co-treated with 4-(5-benzo(1,3)dioxol-5-yl-4-pyridin-2-yl-1H-imidazol-2-yl)benzamide] results in increased expression of OSBPL3 mRNA (PMID 27188386)
- [NOG protein co-treated with the compound co-treated with dorsomorphin co-treated with 4-(5-benzo(1,3)dioxol-5-yl-4-pyridin-2-yl-1H-imidazol-2-yl)benzamide] results in increased expression of OVOL1 mRNA (PMID 27188386)
- [NOG protein co-treated with the compound co-treated with dorsomorphin co-treated with 4-(5-benzo(1,3)dioxol-5-yl-4-pyridin-2-yl-1H-imidazol-2-yl)benzamide] results in increased expression of OVOL2 mRNA (PMID 27188386)
- [NOG protein co-treated with the compound co-treated with dorsomorphin co-treated with 4-(5-benzo(1,3)dioxol-5-yl-4-pyridin-2-yl-1H-imidazol-2-yl)benzamide] results in increased expression of PAK6 mRNA (PMID 27188386)
- [NOG protein co-treated with the compound co-treated with dorsomorphin co-treated with 4-(5-benzo(1,3)dioxol-5-yl-4-pyridin-2-yl-1H-imidazol-2-yl)benzamide] results in increased expression of PALLD mRNA (PMID 27188386)
- [NOG protein co-treated with the compound co-treated with dorsomorphin co-treated with 4-(5-benzo(1,3)dioxol-5-yl-4-pyridin-2-yl-1H-imidazol-2-yl)benzamide] results in increased expression of PAPPA mRNA (PMID 27188386)
- [NOG protein co-treated with the compound co-treated with dorsomorphin co-treated with 4-(5-benzo(1,3)dioxol-5-yl-4-pyridin-2-yl-1H-imidazol-2-yl)benzamide] results in increased expression of PATJ mRNA (PMID 27188386)
- [NOG protein co-treated with the compound co-treated with dorsomorphin co-treated with 4-(5-benzo(1,3)dioxol-5-yl-4-pyridin-2-yl-1H-imidazol-2-yl)benzamide] results in increased expression of PAWR mRNA (PMID 27188386)
- [NOG protein co-treated with the compound co-treated with dorsomorphin co-treated with 4-(5-benzo(1,3)dioxol-5-yl-4-pyridin-2-yl-1H-imidazol-2-yl)benzamide] results in increased expression of PAX7 mRNA (PMID 27188386)
- [NOG protein co-treated with the compound co-treated with dorsomorphin co-treated with 4-(5-benzo(1,3)dioxol-5-yl-4-pyridin-2-yl-1H-imidazol-2-yl)benzamide] results in increased expression of PCDH10 mRNA (PMID 27188386)
- [NOG protein co-treated with the compound co-treated with dorsomorphin co-treated with 4-(5-benzo(1,3)dioxol-5-yl-4-pyridin-2-yl-1H-imidazol-2-yl)benzamide] results in increased expression of PCDH17 mRNA (PMID 27188386)
- [NOG protein co-treated with the compound co-treated with dorsomorphin co-treated with 4-(5-benzo(1,3)dioxol-5-yl-4-pyridin-2-yl-1H-imidazol-2-yl)benzamide] results in increased expression of PCDH20 mRNA (PMID 27188386)
- [NOG protein co-treated with the compound co-treated with dorsomorphin co-treated with 4-(5-benzo(1,3)dioxol-5-yl-4-pyridin-2-yl-1H-imidazol-2-yl)benzamide] results in increased expression of PDE3A mRNA (PMID 27188386)
- [NOG protein co-treated with the compound co-treated with dorsomorphin co-treated with 4-(5-benzo(1,3)dioxol-5-yl-4-pyridin-2-yl-1H-imidazol-2-yl)benzamide] results in increased expression of PDE4D mRNA (PMID 27188386)
- [NOG protein co-treated with the compound co-treated with dorsomorphin co-treated with 4-(5-benzo(1,3)dioxol-5-yl-4-pyridin-2-yl-1H-imidazol-2-yl)benzamide] results in increased expression of PDGFB mRNA (PMID 27188386)
- [NOG protein co-treated with the compound co-treated with dorsomorphin co-treated with 4-(5-benzo(1,3)dioxol-5-yl-4-pyridin-2-yl-1H-imidazol-2-yl)benzamide] results in increased expression of PDGFC mRNA (PMID 27188386)
- [NOG protein co-treated with the compound co-treated with dorsomorphin co-treated with 4-(5-benzo(1,3)dioxol-5-yl-4-pyridin-2-yl-1H-imidazol-2-yl)benzamide] results in increased expression of PDLIM1 mRNA (PMID 27188386)
- [NOG protein co-treated with the compound co-treated with dorsomorphin co-treated with 4-(5-benzo(1,3)dioxol-5-yl-4-pyridin-2-yl-1H-imidazol-2-yl)benzamide] results in increased expression of PDPN mRNA (PMID 27188386)
- [NOG protein co-treated with the compound co-treated with dorsomorphin co-treated with 4-(5-benzo(1,3)dioxol-5-yl-4-pyridin-2-yl-1H-imidazol-2-yl)benzamide] results in increased expression of PELO mRNA (PMID 27188386)
- [NOG protein co-treated with the compound co-treated with dorsomorphin co-treated with 4-(5-benzo(1,3)dioxol-5-yl-4-pyridin-2-yl-1H-imidazol-2-yl)benzamide] results in increased expression of PERP mRNA (PMID 27188386)
- [NOG protein co-treated with the compound co-treated with dorsomorphin co-treated with 4-(5-benzo(1,3)dioxol-5-yl-4-pyridin-2-yl-1H-imidazol-2-yl)benzamide] results in increased expression of PFKP mRNA (PMID 27188386)
- [NOG protein co-treated with the compound co-treated with dorsomorphin co-treated with 4-(5-benzo(1,3)dioxol-5-yl-4-pyridin-2-yl-1H-imidazol-2-yl)benzamide] results in increased expression of PHLDA1 mRNA (PMID 27188386)
- [NOG protein co-treated with the compound co-treated with dorsomorphin co-treated with 4-(5-benzo(1,3)dioxol-5-yl-4-pyridin-2-yl-1H-imidazol-2-yl)benzamide] results in increased expression of PHLDA2 mRNA (PMID 27188386)
- [NOG protein co-treated with the compound co-treated with dorsomorphin co-treated with 4-(5-benzo(1,3)dioxol-5-yl-4-pyridin-2-yl-1H-imidazol-2-yl)benzamide] results in increased expression of PI15 mRNA (PMID 27188386)
- [NOG protein co-treated with the compound co-treated with dorsomorphin co-treated with 4-(5-benzo(1,3)dioxol-5-yl-4-pyridin-2-yl-1H-imidazol-2-yl)benzamide] results in increased expression of PIR mRNA (PMID 27188386)
- [NOG protein co-treated with the compound co-treated with dorsomorphin co-treated with 4-(5-benzo(1,3)dioxol-5-yl-4-pyridin-2-yl-1H-imidazol-2-yl)benzamide] results in increased expression of PITX2 mRNA (PMID 27188386)
- [NOG protein co-treated with the compound co-treated with dorsomorphin co-treated with 4-(5-benzo(1,3)dioxol-5-yl-4-pyridin-2-yl-1H-imidazol-2-yl)benzamide] results in increased expression of PKD1L2 mRNA (PMID 27188386)
- [NOG protein co-treated with the compound co-treated with dorsomorphin co-treated with 4-(5-benzo(1,3)dioxol-5-yl-4-pyridin-2-yl-1H-imidazol-2-yl)benzamide] results in increased expression of PKP2 mRNA (PMID 27188386)
- [NOG protein co-treated with the compound co-treated with dorsomorphin co-treated with 4-(5-benzo(1,3)dioxol-5-yl-4-pyridin-2-yl-1H-imidazol-2-yl)benzamide] results in increased expression of PLA2G4A mRNA (PMID 27188386)
- [NOG protein co-treated with the compound co-treated with dorsomorphin co-treated with 4-(5-benzo(1,3)dioxol-5-yl-4-pyridin-2-yl-1H-imidazol-2-yl)benzamide] results in increased expression of PLCE1 mRNA (PMID 27188386)
- [NOG protein co-treated with the compound co-treated with dorsomorphin co-treated with 4-(5-benzo(1,3)dioxol-5-yl-4-pyridin-2-yl-1H-imidazol-2-yl)benzamide] results in increased expression of PLEKHA2 mRNA (PMID 27188386)
- [NOG protein co-treated with the compound co-treated with dorsomorphin co-treated with 4-(5-benzo(1,3)dioxol-5-yl-4-pyridin-2-yl-1H-imidazol-2-yl)benzamide] results in increased expression of PLK2 mRNA (PMID 27188386)
- [NOG protein co-treated with the compound co-treated with dorsomorphin co-treated with 4-(5-benzo(1,3)dioxol-5-yl-4-pyridin-2-yl-1H-imidazol-2-yl)benzamide] results in increased expression of PLOD2 mRNA (PMID 27188386)
- [NOG protein co-treated with the compound co-treated with dorsomorphin co-treated with 4-(5-benzo(1,3)dioxol-5-yl-4-pyridin-2-yl-1H-imidazol-2-yl)benzamide] results in increased expression of PLSCR1 mRNA (PMID 27188386)
- [NOG protein co-treated with the compound co-treated with dorsomorphin co-treated with 4-(5-benzo(1,3)dioxol-5-yl-4-pyridin-2-yl-1H-imidazol-2-yl)benzamide] results in increased expression of PMAIP1 mRNA (PMID 27188386)
- [NOG protein co-treated with the compound co-treated with dorsomorphin co-treated with 4-(5-benzo(1,3)dioxol-5-yl-4-pyridin-2-yl-1H-imidazol-2-yl)benzamide] results in increased expression of POLH mRNA (PMID 27188386)
- [NOG protein co-treated with the compound co-treated with dorsomorphin co-treated with 4-(5-benzo(1,3)dioxol-5-yl-4-pyridin-2-yl-1H-imidazol-2-yl)benzamide] results in increased expression of POSTN mRNA (PMID 27188386)
- [NOG protein co-treated with the compound co-treated with dorsomorphin co-treated with 4-(5-benzo(1,3)dioxol-5-yl-4-pyridin-2-yl-1H-imidazol-2-yl)benzamide] results in increased expression of PPIC mRNA (PMID 27188386)
- [NOG protein co-treated with the compound co-treated with dorsomorphin co-treated with 4-(5-benzo(1,3)dioxol-5-yl-4-pyridin-2-yl-1H-imidazol-2-yl)benzamide] results in increased expression of PPL mRNA (PMID 27188386)
- [NOG protein co-treated with the compound co-treated with dorsomorphin co-treated with 4-(5-benzo(1,3)dioxol-5-yl-4-pyridin-2-yl-1H-imidazol-2-yl)benzamide] results in increased expression of PPM1D mRNA (PMID 27188386)
- [NOG protein co-treated with the compound co-treated with dorsomorphin co-treated with 4-(5-benzo(1,3)dioxol-5-yl-4-pyridin-2-yl-1H-imidazol-2-yl)benzamide] results in increased expression of PPM1H mRNA (PMID 27188386)
- [NOG protein co-treated with the compound co-treated with dorsomorphin co-treated with 4-(5-benzo(1,3)dioxol-5-yl-4-pyridin-2-yl-1H-imidazol-2-yl)benzamide] results in increased expression of PRDM1 mRNA (PMID 27188386)
- [NOG protein co-treated with the compound co-treated with dorsomorphin co-treated with 4-(5-benzo(1,3)dioxol-5-yl-4-pyridin-2-yl-1H-imidazol-2-yl)benzamide] results in increased expression of PRDM5 mRNA (PMID 27188386)
- [NOG protein co-treated with the compound co-treated with dorsomorphin co-treated with 4-(5-benzo(1,3)dioxol-5-yl-4-pyridin-2-yl-1H-imidazol-2-yl)benzamide] results in increased expression of PRDX1 mRNA (PMID 27188386)
- [NOG protein co-treated with the compound co-treated with dorsomorphin co-treated with 4-(5-benzo(1,3)dioxol-5-yl-4-pyridin-2-yl-1H-imidazol-2-yl)benzamide] results in increased expression of PRKACA mRNA (PMID 27188386)
- [NOG protein co-treated with the compound co-treated with dorsomorphin co-treated with 4-(5-benzo(1,3)dioxol-5-yl-4-pyridin-2-yl-1H-imidazol-2-yl)benzamide] results in increased expression of PRKCH mRNA (PMID 27188386)
- [NOG protein co-treated with the compound co-treated with dorsomorphin co-treated with 4-(5-benzo(1,3)dioxol-5-yl-4-pyridin-2-yl-1H-imidazol-2-yl)benzamide] results in increased expression of PRKX mRNA (PMID 27188386)
- [NOG protein co-treated with the compound co-treated with dorsomorphin co-treated with 4-(5-benzo(1,3)dioxol-5-yl-4-pyridin-2-yl-1H-imidazol-2-yl)benzamide] results in increased expression of PRNP mRNA (PMID 27188386)
- [NOG protein co-treated with the compound co-treated with dorsomorphin co-treated with 4-(5-benzo(1,3)dioxol-5-yl-4-pyridin-2-yl-1H-imidazol-2-yl)benzamide] results in increased expression of PROSER2 mRNA (PMID 27188386)
- [NOG protein co-treated with the compound co-treated with dorsomorphin co-treated with 4-(5-benzo(1,3)dioxol-5-yl-4-pyridin-2-yl-1H-imidazol-2-yl)benzamide] results in increased expression of PRRG1 mRNA (PMID 27188386)
- [NOG protein co-treated with the compound co-treated with dorsomorphin co-treated with 4-(5-benzo(1,3)dioxol-5-yl-4-pyridin-2-yl-1H-imidazol-2-yl)benzamide] results in increased expression of PRSS12 mRNA (PMID 27188386)
- [NOG protein co-treated with the compound co-treated with dorsomorphin co-treated with 4-(5-benzo(1,3)dioxol-5-yl-4-pyridin-2-yl-1H-imidazol-2-yl)benzamide] results in increased expression of PRSS2 mRNA (PMID 27188386)
- [NOG protein co-treated with the compound co-treated with dorsomorphin co-treated with 4-(5-benzo(1,3)dioxol-5-yl-4-pyridin-2-yl-1H-imidazol-2-yl)benzamide] results in increased expression of PRSS8 mRNA (PMID 27188386)
- [NOG protein co-treated with the compound co-treated with dorsomorphin co-treated with 4-(5-benzo(1,3)dioxol-5-yl-4-pyridin-2-yl-1H-imidazol-2-yl)benzamide] results in increased expression of PTGER4 mRNA (PMID 27188386)
- [NOG protein co-treated with the compound co-treated with dorsomorphin co-treated with 4-(5-benzo(1,3)dioxol-5-yl-4-pyridin-2-yl-1H-imidazol-2-yl)benzamide] results in increased expression of PVT1 mRNA (PMID 27188386)
- [NOG protein co-treated with the compound co-treated with dorsomorphin co-treated with 4-(5-benzo(1,3)dioxol-5-yl-4-pyridin-2-yl-1H-imidazol-2-yl)benzamide] results in increased expression of PWWP2B mRNA (PMID 27188386)
- [NOG protein co-treated with the compound co-treated with dorsomorphin co-treated with 4-(5-benzo(1,3)dioxol-5-yl-4-pyridin-2-yl-1H-imidazol-2-yl)benzamide] results in increased expression of PXDC1 mRNA (PMID 27188386)
- [NOG protein co-treated with the compound co-treated with dorsomorphin co-treated with 4-(5-benzo(1,3)dioxol-5-yl-4-pyridin-2-yl-1H-imidazol-2-yl)benzamide] results in increased expression of RAB17 mRNA (PMID 27188386)
- [NOG protein co-treated with the compound co-treated with dorsomorphin co-treated with 4-(5-benzo(1,3)dioxol-5-yl-4-pyridin-2-yl-1H-imidazol-2-yl)benzamide] results in increased expression of RAB20 mRNA (PMID 27188386)
- [NOG protein co-treated with the compound co-treated with dorsomorphin co-treated with 4-(5-benzo(1,3)dioxol-5-yl-4-pyridin-2-yl-1H-imidazol-2-yl)benzamide] results in increased expression of RARB mRNA (PMID 27188386)
- [NOG protein co-treated with the compound co-treated with dorsomorphin co-treated with 4-(5-benzo(1,3)dioxol-5-yl-4-pyridin-2-yl-1H-imidazol-2-yl)benzamide] results in increased expression of RASEF mRNA (PMID 27188386)
- [NOG protein co-treated with the compound co-treated with dorsomorphin co-treated with 4-(5-benzo(1,3)dioxol-5-yl-4-pyridin-2-yl-1H-imidazol-2-yl)benzamide] results in increased expression of RASGRF2 mRNA (PMID 27188386)
- [NOG protein co-treated with the compound co-treated with dorsomorphin co-treated with 4-(5-benzo(1,3)dioxol-5-yl-4-pyridin-2-yl-1H-imidazol-2-yl)benzamide] results in increased expression of RASSF6 mRNA (PMID 27188386)
- [NOG protein co-treated with the compound co-treated with dorsomorphin co-treated with 4-(5-benzo(1,3)dioxol-5-yl-4-pyridin-2-yl-1H-imidazol-2-yl)benzamide] results in increased expression of RBM20 mRNA (PMID 27188386)
- [NOG protein co-treated with the compound co-treated with dorsomorphin co-treated with 4-(5-benzo(1,3)dioxol-5-yl-4-pyridin-2-yl-1H-imidazol-2-yl)benzamide] results in increased expression of RBM47 mRNA (PMID 27188386)
- [NOG protein co-treated with the compound co-treated with dorsomorphin co-treated with 4-(5-benzo(1,3)dioxol-5-yl-4-pyridin-2-yl-1H-imidazol-2-yl)benzamide] results in increased expression of RBMS3 mRNA (PMID 27188386)
- [NOG protein co-treated with the compound co-treated with dorsomorphin co-treated with 4-(5-benzo(1,3)dioxol-5-yl-4-pyridin-2-yl-1H-imidazol-2-yl)benzamide] results in increased expression of RELN mRNA (PMID 27188386)
- [NOG protein co-treated with the compound co-treated with dorsomorphin co-treated with 4-(5-benzo(1,3)dioxol-5-yl-4-pyridin-2-yl-1H-imidazol-2-yl)benzamide] results in increased expression of RETREG1 mRNA (PMID 27188386)
- [NOG protein co-treated with the compound co-treated with dorsomorphin co-treated with 4-(5-benzo(1,3)dioxol-5-yl-4-pyridin-2-yl-1H-imidazol-2-yl)benzamide] results in increased expression of REV3L mRNA (PMID 27188386)
- [NOG protein co-treated with the compound co-treated with dorsomorphin co-treated with 4-(5-benzo(1,3)dioxol-5-yl-4-pyridin-2-yl-1H-imidazol-2-yl)benzamide] results in increased expression of RGS5 mRNA (PMID 27188386)
- [NOG protein co-treated with the compound co-treated with dorsomorphin co-treated with 4-(5-benzo(1,3)dioxol-5-yl-4-pyridin-2-yl-1H-imidazol-2-yl)benzamide] results in increased expression of RGS7 mRNA (PMID 27188386)
- [NOG protein co-treated with the compound co-treated with dorsomorphin co-treated with 4-(5-benzo(1,3)dioxol-5-yl-4-pyridin-2-yl-1H-imidazol-2-yl)benzamide] results in increased expression of RHOB mRNA (PMID 27188386)
- [NOG protein co-treated with the compound co-treated with dorsomorphin co-treated with 4-(5-benzo(1,3)dioxol-5-yl-4-pyridin-2-yl-1H-imidazol-2-yl)benzamide] results in increased expression of RHOBTB3 mRNA (PMID 27188386)
- [NOG protein co-treated with the compound co-treated with dorsomorphin co-treated with 4-(5-benzo(1,3)dioxol-5-yl-4-pyridin-2-yl-1H-imidazol-2-yl)benzamide] results in increased expression of RIPK4 mRNA (PMID 27188386)
- [NOG protein co-treated with the compound co-treated with dorsomorphin co-treated with 4-(5-benzo(1,3)dioxol-5-yl-4-pyridin-2-yl-1H-imidazol-2-yl)benzamide] results in increased expression of RIPOR2 mRNA (PMID 27188386)
- [NOG protein co-treated with the compound co-treated with dorsomorphin co-treated with 4-(5-benzo(1,3)dioxol-5-yl-4-pyridin-2-yl-1H-imidazol-2-yl)benzamide] results in increased expression of RND3 mRNA (PMID 27188386)
- [NOG protein co-treated with the compound co-treated with dorsomorphin co-treated with 4-(5-benzo(1,3)dioxol-5-yl-4-pyridin-2-yl-1H-imidazol-2-yl)benzamide] results in increased expression of RNF144B mRNA (PMID 27188386)
- [NOG protein co-treated with the compound co-treated with dorsomorphin co-treated with 4-(5-benzo(1,3)dioxol-5-yl-4-pyridin-2-yl-1H-imidazol-2-yl)benzamide] results in increased expression of RNF217 mRNA (PMID 27188386)
- [NOG protein co-treated with the compound co-treated with dorsomorphin co-treated with 4-(5-benzo(1,3)dioxol-5-yl-4-pyridin-2-yl-1H-imidazol-2-yl)benzamide] results in increased expression of RNFT1 mRNA (PMID 27188386)
- [NOG protein co-treated with the compound co-treated with dorsomorphin co-treated with 4-(5-benzo(1,3)dioxol-5-yl-4-pyridin-2-yl-1H-imidazol-2-yl)benzamide] results in increased expression of RPRM mRNA (PMID 27188386)
- [NOG protein co-treated with the compound co-treated with dorsomorphin co-treated with 4-(5-benzo(1,3)dioxol-5-yl-4-pyridin-2-yl-1H-imidazol-2-yl)benzamide] results in increased expression of RPS27L mRNA (PMID 27188386)
- [NOG protein co-treated with the compound co-treated with dorsomorphin co-treated with 4-(5-benzo(1,3)dioxol-5-yl-4-pyridin-2-yl-1H-imidazol-2-yl)benzamide] results in increased expression of RUNX2 mRNA (PMID 27188386)
- [NOG protein co-treated with the compound co-treated with dorsomorphin co-treated with 4-(5-benzo(1,3)dioxol-5-yl-4-pyridin-2-yl-1H-imidazol-2-yl)benzamide] results in increased expression of S100A10 mRNA (PMID 27188386)
- [NOG protein co-treated with the compound co-treated with dorsomorphin co-treated with 4-(5-benzo(1,3)dioxol-5-yl-4-pyridin-2-yl-1H-imidazol-2-yl)benzamide] results in increased expression of S100A11 mRNA (PMID 27188386)
- [NOG protein co-treated with the compound co-treated with dorsomorphin co-treated with 4-(5-benzo(1,3)dioxol-5-yl-4-pyridin-2-yl-1H-imidazol-2-yl)benzamide] results in increased expression of S100A14 mRNA (PMID 27188386)
- [NOG protein co-treated with the compound co-treated with dorsomorphin co-treated with 4-(5-benzo(1,3)dioxol-5-yl-4-pyridin-2-yl-1H-imidazol-2-yl)benzamide] results in increased expression of SAMD4A mRNA (PMID 27188386)
- [NOG protein co-treated with the compound co-treated with dorsomorphin co-treated with 4-(5-benzo(1,3)dioxol-5-yl-4-pyridin-2-yl-1H-imidazol-2-yl)benzamide] results in increased expression of SAR1B mRNA (PMID 27188386)
- [NOG protein co-treated with the compound co-treated with dorsomorphin co-treated with 4-(5-benzo(1,3)dioxol-5-yl-4-pyridin-2-yl-1H-imidazol-2-yl)benzamide] results in increased expression of SAT1 mRNA (PMID 27188386)
- [NOG protein co-treated with the compound co-treated with dorsomorphin co-treated with 4-(5-benzo(1,3)dioxol-5-yl-4-pyridin-2-yl-1H-imidazol-2-yl)benzamide] results in increased expression of SBF2 mRNA (PMID 27188386)
- [NOG protein co-treated with the compound co-treated with dorsomorphin co-treated with 4-(5-benzo(1,3)dioxol-5-yl-4-pyridin-2-yl-1H-imidazol-2-yl)benzamide] results in increased expression of SCIN mRNA (PMID 27188386)
- [NOG protein co-treated with the compound co-treated with dorsomorphin co-treated with 4-(5-benzo(1,3)dioxol-5-yl-4-pyridin-2-yl-1H-imidazol-2-yl)benzamide] results in increased expression of SCN2A mRNA (PMID 27188386)
- [NOG protein co-treated with the compound co-treated with dorsomorphin co-treated with 4-(5-benzo(1,3)dioxol-5-yl-4-pyridin-2-yl-1H-imidazol-2-yl)benzamide] results in increased expression of SCNN1A mRNA (PMID 27188386)
- [NOG protein co-treated with the compound co-treated with dorsomorphin co-treated with 4-(5-benzo(1,3)dioxol-5-yl-4-pyridin-2-yl-1H-imidazol-2-yl)benzamide] results in increased expression of SELENOP mRNA (PMID 27188386)
- [NOG protein co-treated with the compound co-treated with dorsomorphin co-treated with 4-(5-benzo(1,3)dioxol-5-yl-4-pyridin-2-yl-1H-imidazol-2-yl)benzamide] results in increased expression of SEMA3C mRNA (PMID 27188386)
- [NOG protein co-treated with the compound co-treated with dorsomorphin co-treated with 4-(5-benzo(1,3)dioxol-5-yl-4-pyridin-2-yl-1H-imidazol-2-yl)benzamide] results in increased expression of SEMA3E mRNA (PMID 27188386)
- [NOG protein co-treated with the compound co-treated with dorsomorphin co-treated with 4-(5-benzo(1,3)dioxol-5-yl-4-pyridin-2-yl-1H-imidazol-2-yl)benzamide] results in increased expression of SERPINB9 mRNA (PMID 27188386)
- [NOG protein co-treated with the compound co-treated with dorsomorphin co-treated with 4-(5-benzo(1,3)dioxol-5-yl-4-pyridin-2-yl-1H-imidazol-2-yl)benzamide] results in increased expression of SERPINE1 mRNA (PMID 27188386)
- [NOG protein co-treated with the compound co-treated with dorsomorphin co-treated with 4-(5-benzo(1,3)dioxol-5-yl-4-pyridin-2-yl-1H-imidazol-2-yl)benzamide] results in increased expression of SERPINI1 mRNA (PMID 27188386)
- [NOG protein co-treated with the compound co-treated with dorsomorphin co-treated with 4-(5-benzo(1,3)dioxol-5-yl-4-pyridin-2-yl-1H-imidazol-2-yl)benzamide] results in increased expression of SESN1 mRNA (PMID 27188386)
- [NOG protein co-treated with the compound co-treated with dorsomorphin co-treated with 4-(5-benzo(1,3)dioxol-5-yl-4-pyridin-2-yl-1H-imidazol-2-yl)benzamide] results in increased expression of SESN2 mRNA (PMID 27188386)
- [NOG protein co-treated with the compound co-treated with dorsomorphin co-treated with 4-(5-benzo(1,3)dioxol-5-yl-4-pyridin-2-yl-1H-imidazol-2-yl)benzamide] results in increased expression of SFN mRNA (PMID 27188386)
- [NOG protein co-treated with the compound co-treated with dorsomorphin co-treated with 4-(5-benzo(1,3)dioxol-5-yl-4-pyridin-2-yl-1H-imidazol-2-yl)benzamide] results in increased expression of SFXN5 mRNA (PMID 27188386)
- [NOG protein co-treated with the compound co-treated with dorsomorphin co-treated with 4-(5-benzo(1,3)dioxol-5-yl-4-pyridin-2-yl-1H-imidazol-2-yl)benzamide] results in increased expression of SGK1 mRNA (PMID 27188386)
- [NOG protein co-treated with the compound co-treated with dorsomorphin co-treated with 4-(5-benzo(1,3)dioxol-5-yl-4-pyridin-2-yl-1H-imidazol-2-yl)benzamide] results in increased expression of SGK3 mRNA (PMID 27188386)
- [NOG protein co-treated with the compound co-treated with dorsomorphin co-treated with 4-(5-benzo(1,3)dioxol-5-yl-4-pyridin-2-yl-1H-imidazol-2-yl)benzamide] results in increased expression of SGPP2 mRNA (PMID 27188386)

Compound: mercuric bromide (MeSH C042720)
